ATP synthase subunit e, mitochondrial (TIM11, YDR322C-A, UniProt P81449); also called ATPase subunit e, Translocase of the inner membrane protein 11

Organism: Saccharomyces cerevisiae S288C
Location: Mitochondrion. Mitochondrion inner membrane
General function: Involved in hydrogen ion transmembrane transporter acti
Specific function: Mitochondrial membrane ATP synthase (F(1)F(0) ATP synthase or Complex V) produces ATP from ADP in the presence of a proton gradient across the membrane which is generated by electron transport complexes of the respiratory chain. F-type ATPases consist of two structural domains, F(1) - containing the extramembraneous catalytic core, and F(0) - containing the membrane proton channel, linked together by a central stalk and a peripheral stalk. During catalysis, ATP synthesis in the catalytic domain of F(1) is coupled via a rotary mechanism of the central stalk subunits to proton translocation. Part of the complex F(0) domain. Minor subunit located with subunit a in the membrane

Gene Ontology:
Component: cell part; membrane part; mitochondrial proton-transporting ATP synthase complex, coupling factor F(o); mitochondrial membrane part
Function: transporter activity; transmembrane transporter activity; substrate-specific transmembrane transporter activity; ion transmembrane transporter activity; cation transmembrane transporter activity; inorganic cation transmembrane transporter activity; monovalent inorganic cation transmembrane transporter activity; hydrogen ion transmembrane transporter activity
Process: metabolic process; nucleotide metabolic process; purine nucleotide metabolic process; purine nucleotide biosynthetic process; purine nucleoside triphosphate biosynthetic process; purine ribonucleoside triphosphate biosynthetic process; ATP biosynthetic process; ATP synthesis coupled proton transport; nitrogen compound metabolic process; cellular nitrogen compound metabolic process; nucleobase, nucleoside, nucleotide and nucleic acid metabolic process; nucleobase, nucleoside and nucleotide metabolic process; nucleoside phosphate metabolic process

References:
PMID 9169867, PMID 17322287, PMID 9857174, PMID 9271204, PMID 14562106